Effect on eukaryotic translation initiation factors (EIF2) signaling pathway in plasma of total mRNAs obtained from D-tocotrienol treatment of hepatitis C patients
δ-Tocotrienol feeding modulates gene expression of EIF2, mTOR, protein ubiquitination through multiple-signaling pathways in chronic hepatitis C patients. Asaf A. Qureshi, et al. Lipids Health Dis. 2018;17:167. PMC6054847, Fig. 3

Effect on eukaryotic translation initiation factors (EIF2) signaling pathway in plasma of total mRNAs obtained from δ-tocotrienol treatment of hepatitis C patients. EIF2 was down-regulated by δ-tocotrienol treatment, which is involved in protein synthesis, requires a large number of polypeptides. EIF2 is a GTP-binding protein, which initiates specific form of met-tRNA onto the ribosome

Possible Homo sapiens genes, matched automatically to the figure's text: GRB2, EIF2A, AN, ELF1, EIF1, ATF4
